Pathway figure: Proteomic Analyses Reveal the Mechanism of Dunaliella salina Ds-26-16 Gene Enhancing Salt Tolerance in Escherichia coli
Paper: Proteomic Analyses Reveal the Mechanism of Dunaliella salina Ds-26-16 Gene Enhancing Salt Tolerance in Escherichia coli. Yanlong Wang, et al. PLoS One. 2016;11(5):e0153640. PMC4852897, Fig 1

Caption: Blue, down-regulated enzymes; Red, up-regulated enzymes. The number is the EC number of gene. EC: 1.1.1.22, nucleotide sugar dehydrogenase; EC: 1.1.1.77, L-1,2-propanediol oxidoreductase; EC: 1.1.5.3, glycerol-3-phosphate dehydrogenase small subunit glpA/glpB/glpC; EC: 2.3.3.5, citrate synthase; EC: 2.4.1.1, phosphorylase; EC: 2.4.1.15, a,a-trehalose-phosphate synthase (UDP-forming); EC: 3.2.1.1, glucan 1,4-a-maltohexaosidase; EC: 3.2.1.28, cytoplasmic trehalase/ periplasmic trehalase; EC: 4.1.2.13, fructose-bisphosphate aldolase; EC: 4.2.3.3, methylglyoxal synthase. Abbreviations: 2McAco, 2-Methyl-cis-aconitate; 2Mcit, 2-Methyl-citrate; 2Micit, 2-methylisocitrate; DHAP, dihydroxy acetone phosphate; FBP, fructose-1,6-bisphosphate; G3P, glycerol-3-phosphate; GAP, glyceraldehyde-3- phosphate; Glc, glucose; LA, lactaldehyde; MG, methylglyoxal; PA, propanal; PD, propanediol; Pr-CoA, propanoyl-CoA; SUC, succinate; Tre, trehalose; Tre-6-P, trehalose-6- phosphate; UDPGlc, UDP-glucose; UDP-GlcUA, UDP-D-glucuronate.
